Pathway figure: Mammal Notch receptors, ligands, and canonical activation pathway
Paper: Notch signaling: switching an oncogene to a tumor suppressor. Camille Lobry, et al. Blood. 2014 Apr 17;123(16):2451-2459. PMC3990910, F1
Automatic matches of the figure's words to Homo sapiens gene names (unchecked): NOTCH1, NOTCH2, NOTCH3, NOTCH4, EGF, NRARP, ADAM10

Caption: Mammal Notch receptors, ligands, and canonical activation pathway. (A) Notch ligands and receptors. There are 5 Notch ligands in mammals: Jagged1, Jagged2, Delta-like1 (Dll1), Delta-like3 (Dll3), and Delta-like4 (Dll4). All ligands have an extracellular domain called DSL (Delta, Serrate, and Lag-2) involved in receptor binding associated with EGF-like repeats. There are 4 Notch receptors in mammals: Notch1 to Notch4. The extracellular domain of the 4 receptors has 3 negative regulatory LIN repeats but varies in the number of EGF-like repeats. The cytoplasmic portion of the receptor contains a RAM domain, nuclear localization signal (NLS), ankyrin (ANK) repeats, and a PEST domain regulating protein stability. Notch1 and Notch 2 have TADs; however, they are absent in Notch3 and Notch4. (B) Cognate interaction between Notch receptors and Notch ligands (Jagged/Delta) triggers 2 consecutive proteolytic cleavages by the ADAM10 metalloprotease and the γ-secretase complex. This generates ICN, the signaling portion of the receptor, which enters the nucleus and displaces corepressors (SMRT and CtBP1) and recruits the coactivator MAML1 and the acetyltransferase p300. ICN activating complex is short-lived, and ICN gets phosphorylated on its PEST domain and subsequently ubiquitinated by Fbw7 and targeted for degradation by the proteasome. ADP, adenosine diphosphate; ATP, adenosine triphosphate.
